CCL8 (chemokine (C-C motif) ligand 8)
Signalling relations curated in SPIKE. Organism: Homo sapiens.

Upstream: MIR146A inhibits (-) CCL8. ELISA [Rom 2010, PMID 20181935]
Downstream: CCL8 activates (+) CCR5 by physical interaction [Blanpain 1999, PMID 10477718]